Preimmune Recognition and Response to Microbial Metabolites
Preimmune Recognition and Response to Microbial Metabolites. Andrew S. Neish. Physiology (Bethesda). 2021 Mar 1;36(2):94-101. PMC8428888, F2

The Nrf2/ARE pathway: activation of the Nrf2/ARE signaling module At homeostasis, Nrf2 interacts with Keap1 (physically associated with a ubiquitin ligase), which results in constitutive ubiquitination and proteasomal degradation. Exposure to oxidant or electrophilic stress in the cytoplasm or microbially derived small molecules (e.g., 5-MIAA, indole acetic acid) results in transient and reversible modification of regulatory cysteine residues in Keap1, leading to Keap1 conformational change and Nrf2 release, stabilization, and cytoplasmic accumulation. Free Nrf2 translocates to the nucleus, where, as a dimer with the small DNA-binding protein Maf, it binds to antioxidant response element and transcriptionally activates the expression of a class of genes that includes cytoprotective factors and detoxification enzymes. Nrf2-induced gene products then act to reestablish cellular redox homeostasis and protect against subsequent insults. Nrf2, nuclear factor E2-related factor.

Candidate Homo sapiens genes, from OCR of the figure and alias matching: KEAP1, RBX1, MAF
